ETHE1 (Homo sapiens): relations recorded in HumanCyc
Pathway Commons derived these pairs by rule from the database's reactions. Any PMIDs belong to those reactions, and may not test the pair.

ETHE1 catalyses a step that follows the step catalysed by SQOR [PMID 19136963, 22852582, 23144459].
ETHE1 catalyses a step that precedes the step catalysed by ALOX15 [PMID 8376607, 19136963, 23144459]; CHAC1 [PMID 19136963, 23144459, 27913623]; CHAC2 [PMID 19136963, 23144459, 27913623]; GGT3P [PMID 19136963, 23144459]; GGT5 [PMID 1676842, 19136963, 23144459]; GGT6 [PMID 18357469, 19136963, 23144459]; GGT7 [PMID 18357469, 19136963, 23144459]; GLO1 [PMID 19136963, 23144459]; GLRX [PMID 2394726, 19136963, 23144459]; GPX1 [PMID 5549561, 6816802, 8204670, 19136963, 23144459]; GPX2 [PMID 8428933, 19136963, 23144459]; GPX3 [PMID 3619451, 3668526, 19136963, 23144459]; GPX4 [PMID 7476373, 19136963, 23144459, 34029049]; GPX5 [PMID 19136963, 23144459]; GPX6 [PMID 19136963, 23144459]; GPX7 [PMID 19136963, 22157330, 23144459]; GPX8 [PMID 19136963, 23144459]; GSTA1 [PMID 8431482, 19136963, 23144459]; GSTA2 [PMID 8431482, 19136963, 23144459]; GSTA3 [PMID 19136963, 23144459]; GSTA4 [PMID 19136963, 23144459]; GSTA5 [PMID 19136963, 23144459]; GSTK1 [PMID 19136963, 23144459]; GSTM1 [PMID 19136963, 23144459]; GSTM2 [PMID 19136963, 23144459].
ETHE1 catalyses a step that precedes the step catalysed by GSTM3 [PMID 19136963, 23144459]; GSTM4 [PMID 19136963, 23144459, 31589826]; GSTM5 [PMID 19136963, 23144459]; GSTO1 [PMID 10783391, 19136963, 23144459]; GSTO2 [PMID 19136963, 23144459]; GSTP1 [PMID 19136963, 23144459]; GSTT1 [PMID 19136963, 23144459]; GSTT2 [PMID 19136963, 23144459]; GSTZ1 [PMID 12852784, 19136963, 23144459]; LTC4S [PMID 1454853, 19136963, 23144459]; MGST1 [PMID 19136963, 23144459]; MGST2 [PMID 19136963, 23144459]; MGST3 [PMID 19136963, 23144459]; SQOR [PMID 19136963, 22852582, 23144459]; SUOX [PMID 956383, 16475804, 17459792, 19136963, 23144459]; TST [PMID 18494801, 19136963, 23144459, 25225291].
ETHE1 controls consumption of S-sulfanylglutathionate(1-) [PMID 19136963, 23144459].
ETHE1 controls production of glutathionate(1-) [PMID 19136963, 23144459]; sulfite [PMID 19136963, 23144459].